# CYP21A2
Class: enzyme
Family: CYP11, CYP17, CYP19, CYP20 and CYP21 families
Genes: human CYP21A2; mouse Cyp21a2-ps

Ligands:
1. (2S,4S)-ketoconazole (inhibitor, inhibition; pIC50 5.4; rat; PMID 1495014)
2. abiraterone-C6 oxime (inhibitor, inhibition; pIC50 5.9; human; PMID 29792703)